Reaction: acetyl-CoA + gentamicin C = H(+) + CoA + N(3)-acetylgentamycin C
Mass and charge balanced.

The same reaction in each source database:
- KEGG: Acetyl-CoA + Gentamicin C <=> CoA + N3-Acetylgentamicin C
- Rhea: gentamicin C + acetyl-CoA = N(3)-acetylgentamycin C + CoA + H(+)

Names: acetyl-CoA:gentamicin-C N3-acetyltransferase; gentamicin 3-N-acetyltransferase; aminoglycoside N(3)-acetyltransferase
EC numbers: 2.3.1.60 (gentamicin 3-N-acetyltransferase); 2.3.1.81 (aminoglycoside N(3)-acetyltransferase)
Source identifiers: KEGG R03767, Rhea 14441
MetaNetX MNXR148343
